Benzo(a)pyrene
Sus scrofa, Comparative Toxicogenomics Database, MeSH D001564

Benzo(a)pyrene results in decreased expression of protein:
- BCL2, BCL2L1, CCNB1, CLDN1, CLDN3, LAMP2, NFE2L2, OCLN, PCNA, TJP1, TJP2 (PMID 36754226)
- ADIPOR1, ADIPOR2 (PMID 28284726)

Benzo(a)pyrene results in increased expression of protein:
- ATF4, ATF6, BAX, DDIT3, H2AX, HSPA5 (PMID 36754226)
- CYP1A1 (PMID 18636242)

Benzo(a)pyrene results in increased phosphorylation of protein:
- EIF2S1, ERN1 (PMID 36754226)

Benzo(a)pyrene results in decreased lipidation of protein:
- MAP1LC3B (PMID 36754226)

Interactions in context:
- Benzo(a)pyrene inhibits the reaction [ADIPOQ protein results in increased expression of CYP19A1 protein] (PMID 28284726)
- Benzo(a)pyrene inhibits the reaction [ADIPOQ protein results in increased secretion of Estradiol] (PMID 28284726)
- Benzo(a)pyrene results in decreased expression of and results in decreased secretion of ADIPOQ protein (PMID 28284726)
- 4-phenylbutyric acid inhibits the reaction [Benzo(a)pyrene results in increased expression of ATF4 protein] (PMID 36754226)
- 4-phenylbutyric acid inhibits the reaction [Benzo(a)pyrene results in increased expression of ATF6 protein] (PMID 36754226)
- 4-phenylbutyric acid promotes the reaction [Benzo(a)pyrene results in decreased expression of BCL2L1 protein] (PMID 36754226)
- Sirolimus inhibits the reaction [Benzo(a)pyrene results in decreased expression of BCL2L1 protein] (PMID 36754226)
- 4-phenylbutyric acid promotes the reaction [Benzo(a)pyrene results in decreased expression of CLDN1 protein] (PMID 36754226)
- Sirolimus inhibits the reaction [Benzo(a)pyrene results in decreased expression of CLDN1 protein] (PMID 36754226)
- 4-phenylbutyric acid promotes the reaction [Benzo(a)pyrene results in decreased expression of CLDN3 protein] (PMID 36754226)
- 7-ketocholesterol inhibits the reaction [[Benzo(a)pyrene co-treated with 9,10-Dimethyl-1,2-benzanthracene] results in increased expression of CYP1A1 protein] (PMID 11042205)
- [Benzo(a)pyrene co-treated with 9,10-Dimethyl-1,2-benzanthracene] results in increased expression of CYP1A1 protein (PMID 11042205)
- 4-phenylbutyric acid inhibits the reaction [Benzo(a)pyrene results in increased expression of DDIT3 protein] (PMID 36754226)
- 4-phenylbutyric acid inhibits the reaction [Benzo(a)pyrene results in increased phosphorylation of ERN1 protein] (PMID 36754226)
- 4-phenylbutyric acid inhibits the reaction [Benzo(a)pyrene results in increased expression of HSPA5 protein] (PMID 36754226)
- bafilomycin A1 inhibits the reaction [Benzo(a)pyrene results in decreased expression of LAMP2 protein] (PMID 36754226)
- Sirolimus inhibits the reaction [Benzo(a)pyrene results in decreased expression of LAMP2 protein] (PMID 36754226)
- bafilomycin A1 inhibits the reaction [Benzo(a)pyrene results in decreased lipidation of MAP1LC3B protein] (PMID 36754226)
- Benzo(a)pyrene promotes the reaction [3-methyladenine results in decreased lipidation of MAP1LC3B protein] (PMID 36754226)
- Sirolimus inhibits the reaction [Benzo(a)pyrene results in decreased lipidation of MAP1LC3B protein] (PMID 36754226)
- 4-phenylbutyric acid promotes the reaction [Benzo(a)pyrene results in decreased expression of OCLN protein] (PMID 36754226)
- 4-phenylbutyric acid promotes the reaction [Benzo(a)pyrene results in decreased expression of TJP1 protein] (PMID 36754226)

Effects on cell and tissue processes:
- 4-phenylbutyric acid promotes the reaction [Benzo(a)pyrene results in increased apoptotic process], in Intestines, Epithelial Cells, Cell Line (PMID 36754226)
- Benzo(a)pyrene results in increased apoptotic process, in Intestines, Epithelial Cells, Cell Line (PMID 36754226)
- Sirolimus inhibits the reaction [Benzo(a)pyrene results in increased apoptotic process], in Intestines, Epithelial Cells, Cell Line (PMID 36754226)
- Benzo(a)pyrene results in decreased autophagy, in Intestines, Epithelial Cells, Cell Line (PMID 36754226)
- Benzo(a)pyrene results in decreased cell population proliferation, in Intestines, Epithelial Cells, Cell Line (PMID 36754226)
- Benzo(a)pyrene results in decreased cellular metabolic process, in Intestines, Epithelial Cells, Cell Line (PMID 36754226)
- Benzo(a)pyrene results in increased endoplasmic reticulum unfolded protein response, in Intestines, Epithelial Cells, Cell Line (PMID 36754226)
- [Benzo(a)pyrene affects mitotic cell cycle process] which results in increased G2/M transition of mitotic cell cycle, in Intestines, Epithelial Cells, Cell Line (PMID 36754226)
- Benzo(a)pyrene results in increased lactate dehydrogenase activity, in Intestines, Epithelial Cells, Cell Line, Extracellular Space (PMID 36754226)
- Benzo(a)pyrene affects mitotic cell cycle process, in Intestines, Epithelial Cells, Cell Line (PMID 36754226)
- [Benzo(a)pyrene affects mitotic cell cycle process] which results in decreased mitotic G1 phase, in Intestines, Epithelial Cells, Cell Line (PMID 36754226)
- Benzo(a)pyrene results in decreased positive regulation of estradiol secretion, in Ovarian Follicle, Cells, Cultured (PMID 28284726)
- Benzo(a)pyrene results in increased positive regulation of testosterone secretion, in Ovarian Follicle, Cells, Cultured (PMID 28284726)
- Benzo(a)pyrene affects reactive oxygen species metabolic process, in Intestines, Epithelial Cells, Cell Line (PMID 36754226)
- [Benzo(a)pyrene affects reactive oxygen species metabolic process] which results in increased abundance of Reactive Oxygen Species, in Intestines, Epithelial Cells, Cell Line (PMID 36754226)
- Benzo(a)pyrene results in increased transepithelial transport, in Intestines, Epithelial Cells, Cell Line (PMID 36754226)
- Sirolimus affects the reaction [Benzo(a)pyrene results in increased transepithelial transport], in Intestines, Epithelial Cells, Cell Line (PMID 36754226)
